O-Acetylcarnitine
KEGG compound C02571
Also called: O-Acetyl-L-carnitine

Properties:
* Formula: C9H18NO4
* Exact mass: 204.1236
* Mol weight: 204.24

Reactions:
* Acetyl-CoA + Carnitine <=> CoA + O-Acetylcarnitine (R02396, EC 2.3.1.7)

Pathways:
* Insulin resistance (map04931)

Classification:
* Lipids > FA  Fatty acyls > FA07 Fatty esters > FA0707 Fatty acyl carnitines
* Anatomical Therapeutic Chemical (ATC) classification > N NERVOUS SYSTEM > N06 PSYCHOANALEPTICS > N06B PSYCHOSTIMULANTS, AGENTS USED FOR ADHD AND NOOTROPICS > N06BX Other psychostimulants and nootropics > N06BX12 Acetylcarnitine

Comment:
* ATC code: N06BX12

Cross-references:
* PubChem: 5567
* ChEBI: 15960 57589
* LIPIDMAPS: LMFA07070050 LMFA07070060
* J-GLOBAL: J370.408D
